Left side:
- L-alanyl-tRNA(Pro): GENERIC:18354; reactive part 3'-(L-alanyl)adenylyl group (CHEBI:78497)
- H2O [water]: CHEBI:15377; formula H2O, charge 0; SMILES O
Right side:
- tRNA(Pro): GENERIC:9702; reactive part AMP 3'-end residue (CHEBI:78442)
- L-alanine [L-alanine zwitterion]: CHEBI:57972; formula C3H7NO2, charge 0; SMILES C[C@H]([NH3+])C(=O)[O-]
- H(+) [hydron]: CHEBI:15378; formula H, charge 1; SMILES [H+]
Reaction SMILES (left to right): *P(=O)([O-])OC[C@H]1O[C@@H](N2C=NC3=C(N)N=CN=C32)[C@H](O)[C@@H]1OC(=O)[C@H](C)[NH3+].[H]O[H]>>*P(=O)([O-])OC[C@H]1O[C@@H](N2C=NC3=C(N)N=CN=C32)[C@H](O)[C@@H]1O.C[C@H]([NH3+])C(=O)[O-].[H+]
Status: approved, chemically balanced.

Enzymes curated in Swiss-Prot (2 proteins, 1 organisms):
- Trypanosoma brucei brucei (strain 927/4 GUTat10.1): Tb10.70.6810, Multi-aminoacyl-tRNA synthetase complex-associated protein 3 (Q38CB5; experimental; PMID:39081885); Tb07.22O10.390, Multi-aminoacyl-tRNA synthetase complex-associated protein 1 (Q57XN4; experimental; PMID:40274265)

Literature: PMID:15322138, PMID:40274265

These participants make up RHEA:74243: L-alanyl-tRNA(Pro) + H2O = tRNA(Pro) + L-alanine + H(+)
Cross-references: MetaCyc RXN-21072
